RHEA:18929: thiophene-2-carbonyl-CoA monooxygenase

Enzyme classification: EC 1.14.99.35, thiophene-2-carbonyl-CoA monooxygenase
Equation: thiophene-2-carbonyl-CoA + AH2 + O2 = 5-hydroxythiophene-2-carbonyl-CoA + A + H2O + H(+)
Left side:
- thiophene-2-carbonyl-CoA [thiophene-2-carbonyl-CoA(4−)]: CHEBI:57395; formula C26H34N7O17P3S2, charge -4; SMILES CC(C)(COP(=O)([O-])OP(=O)([O-])OC[C@H]1O[C@@H](n2cnc3c(N)ncnc32)[C@H](O)[C@@H]1OP(=O)([O-])[O-])[C@@H](O)C(=O)NCCC(=O)NCCSC(=O)c1cccs1
- AH2 [hydrogen donor]: CHEBI:17499; formula H2R, charge 0; SMILES [H]*[H]
- O2 [dioxygen]: CHEBI:15379; formula O2, charge 0; SMILES O=O
Right side:
- 5-hydroxythiophene-2-carbonyl-CoA [5-hydroxythiophene-2-carbonyl-CoA(5−)]: CHEBI:57358; formula C26H33N7O18P3S2, charge -5; SMILES CC(C)(COP(=O)([O-])OP(=O)([O-])OC[C@H]1O[C@@H](n2cnc3c(N)ncnc32)[C@H](O)[C@@H]1OP(=O)([O-])[O-])[C@@H](O)C(=O)NCCC(=O)NCCSC(=O)c1ccc([O-])s1
- A [hydrogen acceptor]: CHEBI:13193; formula R, charge 0; SMILES *
- H2O [water]: CHEBI:15377; formula H2O, charge 0; SMILES O
- H(+) [hydron]: CHEBI:15378; formula H, charge 1; SMILES [H+]
Reaction SMILES (left to right): CC(C)(COP(=O)([O-])OP(=O)([O-])OC[C@H]1O[C@@H](N2C=NC3=C2N=CN=C3N)[C@H](O)[C@@H]1OP(=O)([O-])[O-])[C@@H](O)C(=O)NCCC(=O)NCCSC(=O)C1=CC=CS1.[H]*[H].O=O>>CC(C)(COP(=O)([O-])OP(=O)([O-])OC[C@H]1O[C@@H](N2C=NC3=C2N=CN=C3N)[C@H](O)[C@@H]1OP(=O)([O-])[O-])[C@@H](O)C(=O)NCCC(=O)NCCSC(=O)C1=CC=C([O-])S1.*.[H]O[H].[H+]
Status: approved, chemically balanced.
Gene Ontology function: GO:0050603 thiophene-2-carbonyl-CoA monooxygenase activity
Cross-references: MetaCyc 1.14.99.35-RXN; KEGG R05742

Literature: PMID:9531630
